# geranylgeranyl-diphosphate:geranylgeranyl-diphosphate geranylgeranyltransferase (prephytoene-diphosphate-forming)
KEGG reaction R02065

Equation:
2 Geranylgeranyl diphosphate <=> Diphosphate + Prephytoene diphosphate

Compounds:
  Diphosphate (C00013, H4P2O7)
  Geranylgeranyl diphosphate (C00353, C20H36O7P2)
  Prephytoene diphosphate (C03427, C40H68O7P2)

Substrate-product pairs:
  Geranylgeranyl diphosphate / Prephytoene diphosphate (RC00362)
  Geranylgeranyl diphosphate / Prephytoene diphosphate (RC02869)

Pathways:
  Carotenoid biosynthesis (map00906)
  Metabolic pathways (map01100)
  Biosynthesis of secondary metabolites (map01110)

Modules:
  Lycopene biosynthesis, geranylgeranyl-PP => lycopene (M00097)

Enzymes:
  lycopaoctaene synthase (EC 2.5.1.148)
  15-cis-phytoene synthase (EC 2.5.1.32)

Orthologs:
  15-cis-phytoene synthase (crtB, K02291): Arabidopsis PSY
  15-cis-phytoene synthase / lycopene beta-cyclase (AL2, K17841)
  lycopaoctaene synthase (LOS, K23152)

Comment:
  a part of multi-step reaction (see R07916, R02065+R07270)
  subsequently R07270
  a part of multi-step reaction (see R10177, R02065+R04218)
  a part of multi-step reaction (see R12281, R02065+R12280)

Cross-references:
  RHEA: 22299
